retinol palmitate
organism not stated, Comparative Toxicogenomics Database, MeSH C014794

Interactions in context:
- retinol palmitate promotes the reaction [[RXRA protein co-treated with NR1I3 protein] results in increased expression of CYP3A4 mRNA] (PMID 19686701)
- retinol palmitate promotes the reaction [[RXRG protein co-treated with NR1I3 protein] results in increased expression of CYP3A4 mRNA] (PMID 19686701)
